Organism: Homo sapiens

Steps in order:

(1) CYP7A1 7-hydroxylates CHOL
Cholesterol, NADPH + H+, and O2 form 7alpha-cholesterol (5-cholesten-3beta, 7alpha-diol), NADP+,and H2O, in a reaction catalysed by CYP7A1 (cholesterol 7alpha-hydroylase) in the endoplasmic reticulum membrane. In the body, this enzyme is expressed only in liver, and its expression is tightly regulated at the level of transcription to determine the overall rate of bile acid and bile salt production (Noshiro et al. 1990).
Reaction: NADPH [cytosol] + O2 [cytosol] + H+ [cytosol] + CHOL [endoplasmic reticulum membrane] -> 7alpha-hydroxycholesterol [endoplasmic reticulum membrane] + H2O [cytosol] + NADP+ [cytosol]
Catalysed by: Cytochrome P450 (CYP7A1 based) [endoplasmic reticulum membrane], cholesterol 7-alpha-monooxygenase activity (EC 1.14.14.23)
Negative regulators: NCOA1,2:RXRA:NR1H4:DCA,CDCA,LCHA [nucleoplasm]
Where:
  CHOL = cholesterol
  Cytochrome P450 (CYP7A1 based) = any of CYP7A1, CYP7B1
  NCOA1,2:RXRA:NR1H4:DCA,CDCA,LCHA = complex of NR1H4:DCA,CDCA,LCHA, NCOA1, RXRA, NCOA2
  NR1H4:DCA,CDCA,LCHA = complex of NR1H4, DCA,CDCA,LCHA
  DCA,CDCA,LCHA = any of DCA, CDCA, LCHA
  DCA = deoxycholate
  CDCA = chenodeoxycholate
  LCHA = lithocholate
PMID: 12543708, 12093894, 2384150
Follows, from another pathway: FXR binds bile acids
Followed by: step 2

(2) 7alpha-hydroxycholesterol is oxidized and isomerized to 4-cholesten-7alpha-ol-3-one
7alpha-hydroxycholesterol and NAD+ react to form 4-cholesten-7alpha-ol-3-one, NADH, and H+, in a reaction catalyzed by HSD3B7 (3 beta-hydroxysteroid dehydrogenase type 7) in the endoplasmic reticulum membrane. Its function in vivo has been confirmed in studies of patients with defects in bile acid synthesis (Schwarz et al. 2000).
Reaction: 7alpha-hydroxycholesterol [endoplasmic reticulum membrane] + NAD [cytosol] -> 4CHOL7aOLONE [endoplasmic reticulum membrane] + NADH [cytosol] + H+ [cytosol]
Catalysed by: HSD3B7 [endoplasmic reticulum membrane], 3-beta-hydroxy-Delta5-steroid dehydrogenase (NAD+) activity (EC 1.1.1.145)
Where:
  4CHOL7aOLONE = 7alpha-hydroxycholest-4-en-3-one
PMID: 11067870, 12679481
Followed by: step 22, step 3

(3) CYP8B1 12-hydroxylates 4CHOL7aOLONE
Sterol 12alpha hydroxylase (CYP8B1), an enzyme associated with the endoplasmic reticulum membrane, catalyses the 12-alpha-hydroxylation of 7-Alpha-hydroxycholest-4-en-3-one (4CHOL7aOLONE) to 7-alpha,12-alpha-dihydroxycholest-4-en-3-one (4CHOL7a,12aDONE). The human gene has been cloned (Gafvels et al. 1999) and encodes an enzyme with CYP8B1 activity when overexpressed in cultured cells, in agreement with the enzymatic properties of its well-characterised rabbit homolog (Ishida et al. 1992).
Reaction: NADPH [cytosol] + 4CHOL7aOLONE [endoplasmic reticulum membrane] + O2 [cytosol] + H+ [cytosol] -> 4CHOL7a,12aDONE [endoplasmic reticulum membrane] + H2O [cytosol] + NADP+ [cytosol]
Catalysed by: CYP8B1 [endoplasmic reticulum membrane], sterol 12-alpha-hydroxylase activity (EC 1.14.14.139)
Where:
  4CHOL7a,12aDONE = 7alpha,12alpha-dihydroxycholest-4-en-3-one
PMID: 10051404, 1400444
Followed by: step 4

(4) 4-cholesten-7alpha, 12alpha-diol-3-one is reduced to 5beta-cholesten-7alpha, 12alpha-diol-3-one
4-Cholesten-7alpha, 12alpha-diol-3-one and NADPH + H+ react to form 5beta-cholesten-7alpha,12alpha-diol-3-one + NADP+. This reaction is catalyzed by AKR1D1 (3-oxo-5-beta-steroid 4-dehydrogenase). AKR1D1 is localized to the cytosol, and in the course of the reaction its steroid substrate moves from the endoplasmic reticulum membrane to the cytosol. It is unclear whether this translocation results simply from its increased hydrophilicity or is mediated by the enzyme or another transport protein (Russell 2003).
Reaction: NADPH [cytosol] + 4CHOL7a,12aDONE [endoplasmic reticulum membrane] + H+ [cytosol] -> 5beta-cholesten-7alpha, 12alpha-diol-3-one [cytosol] + NADP+ [cytosol]
Catalysed by: AKR1D1 [cytosol], alcohol dehydrogenase (NADP+) activity (EC 1.1.1.2)
Where:
  5beta-cholesten-7alpha, 12alpha-diol-3-one = 7alpha,12alpha-dihydroxy-5beta-cholestan-3-one
PMID: 12543708, 7508385
Followed by: step 5

(5) 5Beta-cholesten-7alpha, 12alpha-diol-3-one is reduced to 5beta-cholestan-3alpha, 7alpha, 12alpha-triol
5Beta-cholesten-7alpha,12alpha-diol-3-one and NADPH + H+ form 5beta-cholestan-3alpha,7alpha,12alpha-triol and NAPDP+. The reaction is catalyzed by 3alpha-hydroxysteroid dehydrogenase (AKR1C4), a cytosolic enzyme belonging to the aldo-keto reductase family (Dufort et al. 2001). Biochemical studies with rat proteins raise the possibility that other related enzymes may also carry out this reaction in vivo (Russell 2003).
Reaction: NADPH + 5beta-cholesten-7alpha, 12alpha-diol-3-one + H+ -> 5beta-cholestan-3alpha,7alpha,12alpha-triol + NADP+
Takes place in: cytosol
Catalysed by: Aldo-keto reductase family, alcohol dehydrogenase (NADP+) activity (EC 1.1.1.2)
Where:
  5beta-cholestan-3alpha,7alpha,12alpha-triol = 5beta-cholestane-3alpha,7alpha,12alpha-triol
  Aldo-keto reductase family = any of AKR1C4, AKR1C1, AKR1C3, AKR1C2
PMID: 12543708, 11158055
Followed by: step 6

(6) 5beta-cholestan-3alpha, 7alpha, 12alpha-triol is translocated from the cytosol to the mitochondrial matrix
5beta-cholestan-3alpha,7alpha,12alpha-triol is translocated from the cytosol to the mitochondrial matrix. The transporter that mediates its passage across the inner mitochondrial membrane is unknown: the StAR protein that performs this function for cholesterol at the start of steroid hormone biosynthesis is excluded as StAR is not expressed in liver. Other members of the START family of transporters are candidates, however (Russell 2003).
Reaction: 5beta-cholestan-3alpha,7alpha,12alpha-triol [cytosol] -> 5bCHOL3a,7a,12a-triol [mitochondrial matrix]
Catalysed by: unknown START protein [mitochondrial inner membrane], alcohol transmembrane transporter activity
Where:
  5bCHOL3a,7a,12a-triol = 5beta-cholestane-3alpha,7alpha,12alpha-triol
PMID: 12543708
Followed by: step 7

(7) CYP27A1 27-hydroxylates 5bCHOL3a,7a,12a-triol
CYP27A1, a mitochondrial matrix sterol hydroxylase, catalyses the 27-hydroxylation of side-chains of sterol intermediates (Cali et al. 1991). A specific reaction is the 27-hydroxylation of 5beta-cholestan-3alpha, 7alpha, 12alpha-triol (5bCHOL3a,7a,12a-triol) to form 5beta-cholestan-3alpha, 7alpha, 12alpha, 27-tetrol (5bCHOL3a,7a,12a, 27-tetrol) (Pikuleva et al. 1998). Defects in CYP27A1 can cause Cerebrotendinous xanthomatosis (CTX; MIM:213700), a rare sterol storage disorder characterised by progressive neurologic dysfunction, premature atherosclerosis and cataracts (Cali et al. 1991b).
Reaction: 5bCHOL3a,7a,12a-triol + NADPH + O2 + H+ -> 5bCHOL3a,7a,12a,27-tetrol + H2O + NADP+
Takes place in: mitochondrial matrix
Catalysed by: CYP27A1, steroid hydroxylase activity
Where:
  5bCHOL3a,7a,12a,27-tetrol = 5beta-cholestane-3alpha,7alpha,12alpha,26-tetrol
PMID: 1708392, 9660774, 2019602
Followed by: step 8

(8) 5beta-cholestan-3alpha,7alpha,12alpha,27-tetrol is oxidized to 3alpha,7alpha,12alpha-trihydroxy-5beta-cholestan-27-al
5beta-cholestan-3alpha, 7alpha, 12alpha, 27-tetrol and NADP+ react to form 3alpha, 7alpha, 12alpha-trihydroxy-5beta-cholestan-27-al and NADPH + H+. This oxidation reaction occurs in the mitochondrial matrix, catalyzed by CYP27A1.
Reaction: 5bCHOL3a,7a,12a,27-tetrol + NADP+ -> 3alpha,7alpha,12alpha-trihydroxy-5beta-cholestan-27-al + NADPH + H+
Takes place in: mitochondrial matrix
Catalysed by: CYP27A1, steroid hydroxylase activity
Where:
  3alpha,7alpha,12alpha-trihydroxy-5beta-cholestan-27-al = 3alpha,7alpha,12alpha-trihydroxy-5beta-cholestan-26-al
PMID: 1708392, 9660774
Follows, from another pathway: 5beta-cholestan-3alpha,7alpha,12alpha,27-tetrol is translocated from the cytosol to the mitochondrial matrix
Followed by: step 9

(9) 3alpha,7alpha,12alpha-trihydroxy-5beta-cholestan-27-al is oxidized to 3alpha,7alpha,12alpha-trihydroxy-5beta-cholestanoate (THCA)
3alpha,7alpha,12alpha-trihydroxy-5beta-cholestan-27-al, NADPH + H+, and O2 react to form 3alpha,7alpha,12alpha-trihydroxy-5beta-cholestanoate (THCA), NADP+, and H2O. This oxidation reaction occurs in the mitochondrial matrix, catalyzed by CYP27A1.
Reaction: 3alpha,7alpha,12alpha-trihydroxy-5beta-cholestan-27-al + NADPH + O2 + H+ -> NADP+ + H2O + THCA
Takes place in: mitochondrial matrix
Catalysed by: CYP27A1, steroid hydroxylase activity
Where:
  THCA = 3alpha,7alpha,12alpha-trihydroxy-5beta-cholestan-26-oic acid
PMID: 1708392, 9660774
Followed by: step 10

(10) THCA [mitochondrial matrix] => THCA [cytosol]
THCA (3alpha,7alpha,12alpha-trihydroxy-5beta-cholestanoate) is translocated from the mitochondrial matrix to the cytosol. The transporter that mediates its passage across the inner mitochondrial membrane has not been identified. In particular, despite the structural and functional similarities between THCA and long chain fatty acids, searches for carnitine - THCA have failed (Russell 2003). VLCS (SLC27A2), one of the enzymes that catalyzes CoA conjugation of THCA may also be present in peroxisomes, and Mihalik et al. (2002) have hypothesized that THCA could be translocated unchanged from the mitochondrial matrix to the peroxisomal matrix and undergo conjugation there.
Reaction: THCA [mitochondrial matrix] -> THCA [cytosol]
PMID: 12543708, 11980911
Followed by: step 11, step 12

(11) THCA is conjugated with Coenzyme A (SLC27A5 BACS)
THCA (25(R) 3alpha,7alpha,12alpha-trihydroxy-5beta-cholestanoate) , coenzyme A, and ATP react to form the CoA conjugate of 25(R) THCA, AMP, and pyrophosphate. This cytosolic reaction is catalyzed by SLC27A5 (BACS). SLC27A2 (VLCS) also catalyzes this reaction; the relative contributions of the two enzymes to de novo bile acid synthesis in vivo are not certain (Mihalik et al. 2002).
Reaction: CoA-SH + THCA + ATP -> 25(R) THCA-CoA + AMP + PPi
Takes place in: cytosol
Catalysed by: SLC27A5 [endoplasmic reticulum membrane], long-chain fatty acid-CoA ligase activity (EC 6.2.1.3)
Where:
  CoA-SH = coenzyme A(4-)
  25(R) THCA-CoA = (25R)-3alpha,7alpha,12alpha-trihydroxy-5beta-cholestan-26-oyl-CoA
PMID: 10749848, 10479480, 11980911
Followed by: step 13

(12) THCA is conjugated with Coenzyme A (SLC27A2 VLCS)
THCA (25(R) 3alpha,7alpha,12alpha-trihydroxy-5beta-cholestanoate), coenzyme A, and ATP react to form the CoA conjugate of 25(R) THCA, AMP, and pyrophosphate. This cytosolic reaction is catalyzed by SLC27A2 (VLCS). SLC27A5 (BACS) also catalyzes this reaction; the relative contributions of the two enzymes to de novo bile acid synthesis in vivo are not certain (Mihalik et al. 2002).
Reaction: CoA-SH + THCA + ATP -> 25(R) THCA-CoA + AMP + PPi
Takes place in: cytosol
Catalysed by: SLC27A2 [endoplasmic reticulum membrane], long-chain fatty acid-CoA ligase activity (EC 6.2.1.3)
PMID: 10749848, 10479480, 11980911
Followed by: step 13

(13) 25(R) THCA-CoA [ cytosol] => 25(R) THCA-CoA [peroxisome]
25(R) THCA-CoA is transported from the cytosol into the peroxisome. Indirect evidence suggests that a member of the ABC class of transporters mediates this reaction.
Reaction: 25(R) THCA-CoA [cytosol] -> 25(R) THCA-CoA [peroxisomal matrix]
PMID: 12543708, 12966071
Followed by: step 14

(14) 25(R) THCA-CoA => 25(S) THCA-CoA
The isomerization of 25(R) THCA-CoA to 25(S) THCA-CoA, catalyzed by 2-methylacyl-CoA racemase, occurs in the peroxisomal matrix.
Reaction: 25(R) THCA-CoA -> 25(S) THCA-CoA
Takes place in: peroxisomal matrix
Catalysed by: AMACR, alpha-methylacyl-CoA racemase activity (EC 5.1.99.4)
Where:
  25(S) THCA-CoA = (25S)-3alpha,7alpha,12alpha-trihydroxy-5beta-cholestanoyl-CoA
PMID: 11060344, 7649182, 10655068
Followed by: step 15

(15) 25(S) THCA-CoA + O2 => THCA-CoA + H2O2
25(S) THCA-CoA and O2 react to form 3alpha,7alpha,12alpha-trihydroxy-5beta-cholest-24-enoyl-CoA (THCA-CoA) and H2O2. This dehydrogenation reaction occurs in the peroxisomal matrix. It is catalyzed by the FAD-containing peroxisomal enzyme branched chain acyl-CoA oxidase (ACOX2). The enzyme transfers electrons to molecular oxygen and hydrogen peroxide is produced as a byproduct.
Reaction: 25(S) THCA-CoA + O2 -> THCA-CoA + H2O2
Takes place in: peroxisomal matrix
Catalysed by: ACOX2:FAD, acyl-CoA oxidase activity (EC 1.3.3.6)
Where:
  THCA-CoA = 3alpha,7alpha,12alpha-trihydroxy-5beta-cholest-24-en-26-oyl-CoA
  ACOX2:FAD = complex of ACOX2, FAD(3-)
PMID: 8943006, 8387517
Followed by: step 16

(16) 3alpha,7alpha,12alpha-trihydroxy-5beta-cholest-24-enoyl-CoA + H2O => (24R, 25R) 3alpha,7alpha,12alpha,24-tetrahydroxy-5beta-cholestanoyl-CoA
3alpha,7alpha,12alpha-trihydroxy-5beta-cholest-24-enoyl-CoA (THCA-CoA) is hydrated to form (24R, 25R) 3alpha,7alpha,12alpha,24-tetrahydroxy-5beta-cholestanoyl-CoA. This reaction, catalyzed by the peroxisomal D-bifunctional enzyme (Huyghe et al. 2006), occurs in the peroxisomal matrix.
Reaction: THCA-CoA + H2O -> (24R, 25R) 3alpha,7alpha,12alpha,24-tetrahydroxy-5beta-cholestanoyl-CoA
Takes place in: peroxisomal matrix
Catalysed by: HSD17B4 dimer, 3alpha,7alpha,12alpha-trihydroxy-5beta-cholest-24-enoyl-CoA hydratase activity (EC 4.2.1.107)
Where:
  (24R, 25R) 3alpha,7alpha,12alpha,24-tetrahydroxy-5beta-cholestanoyl-CoA = (24R,25R)-3alpha,7alpha,12alpha,24-tetrahydroxy-5beta-cholestan-26-oyl-CoA
  HSD17B4 dimer = complex of 2 HSD17B4(1-736)
PMID: 16766224, 8902629
Followed by: step 17

(17) (24R, 25R) 3alpha,7alpha,12alpha,24-tetrahydroxy-5beta-cholestanoyl-CoA is oxidized to 3alpha,7alpha,12alpha-trihydroxy-5beta-cholest-24-one-CoA
(24R, 25R) 3alpha,7alpha,12alpha,24-tetrahydroxy-5beta-cholestanoyl-CoA and NAD+ react to form 3alpha,7alpha,12alpha-trihydroxy-5beta-cholest-24-one-CoA, NADH, and H+. This oxidation reaction, catalyzed by the peroxisomal D-bifunctional enzyme (Huyghe et al. 2006), occurs in the peroxisomal matrix.
Reaction: (24R, 25R) 3alpha,7alpha,12alpha,24-tetrahydroxy-5beta-cholestanoyl-CoA + NAD -> H+ + NADH + 3alpha,7alpha,12alpha-trihydroxy-5beta-cholest-24-one-CoA
Takes place in: peroxisomal matrix
Catalysed by: HSD17B4 dimer, (3S)-3-hydroxyacyl-CoA dehydrogenase (NAD+) activity (EC 1.1.1.35)
Where:
  3alpha,7alpha,12alpha-trihydroxy-5beta-cholest-24-one-CoA = 3alpha,7alpha,12alpha-trihydroxy-24-oxo-5beta-cholestan-26-oyl-CoA
PMID: 16766224, 8902629
Follows, from another pathway: 25(R) TetraHCA-CoA => (24R, 25R) 3alpha,7alpha,12alpha,24-tetrahydroxy-5beta-cholestanoyl-CoA
Followed by: step 18

(18) 3alpha,7alpha,12alpha-trihydroxy-5beta-cholan-24-one-CoA + CoASH => choloyl-CoA (3alpha,7alpha,12alpha-trihydroxy-5beta-cholan-24-one-CoA) + propionyl CoA
3alpha,7alpha,12alpha-trihydroxy-5beta-cholan-24-one-CoA and CoASH react to form choloyl-CoA (3alpha,7alpha,12alpha-trihydroxy-5beta-cholan-24-one-CoA) and propionyl CoA. This reaction, in the peroxisomal matrix, is catalyzed by peroxisomal thiolase 2 (sterol carrier protein 2).
Reaction: CoA-SH + 3alpha,7alpha,12alpha-trihydroxy-5beta-cholest-24-one-CoA -> propionyl CoA + choloyl-CoA
Takes place in: peroxisomal matrix
Catalysed by: SCP2-1, propionyl-CoA C2-trimethyltridecanoyltransferase activity (EC 2.3.1.176)
PMID: 12543708, 10706581, 1703300
Followed by: step 19, step 20

(19) Choloyl CoA reacts with glycine or taurine to form glycocholate or taurocholate
Choloyl CoA reacts with glycine or taurine to form glycocholate or taurocholate, releasing CoASH. This reaction, which completes the de novo synthesis of bile salts from cholesterol in vivo, is catalyzed by BAAT (Bile acid CoA:amino acid N-acyltransferase - Falany et al. 1994) and occurs in the peroxisomal matrix (Solaas et al. 2000; Mihalik et al. 2002). In vivo, the relative amounts of glycocholate and taurocholate synthesized appear to be determined solely by the intracellular abundances of glycine and taurine (Russell 2003).
Reaction: choloyl-CoA + Gly, TAU -> CoA-SH + cholate bile salts
Takes place in: peroxisomal matrix
Catalysed by: BAAT, acyltransferase activity (EC 2.3)
Where:
  Gly, TAU = any of Gly, TAU
  Gly = glycine zwitterion
  TAU = taurine zwitterion
  cholate bile salts = any of glycocholate, taurocholate
PMID: 10884298, 12543708, 11980911, 8034703
Followed by: step 38

(20) Hydrolysis of choloyl-CoA to cholate and CoASH
The peroxisomal matrix enzyme acyl-coenzyme A thioesterase 8 (ACOT8) mediates the hydrolysis of choloyl-CoA to form cholate and CoASH (Jones et al. 1999, Hunt et al. 2002). While bile salts are the major product of the de novo biosynthetic pathway in the normal human liver, bile acids are major feedback regulators of this pathway and this hydrolysis reaction is thought to play a role in generating them (Russell 2003).
Reaction: H2O + choloyl-CoA -> CoA-SH + CCA
Takes place in: peroxisomal matrix
Catalysed by: ACOT8, acyl-CoA hydrolase activity (EC 3.1.2.10)
Where:
  CCA = cholate
PMID: 11673457, 10092594, 12543708
Followed by: step 21

(21) cholate [peroxisomal matrix] => cholate [cytosol]
Cholate is translocated from the peroxisomal matrix to the cytosol. The transporter that mediates this event is unknown.
Reaction: CCA [peroxisomal matrix] -> CCA [cytosol]
PMID: 11673457, 12543708

(22) 4-cholesten-7alpha-ol-3-one is reduced to 5beta-cholestan-7alpha-ol-3-one
4-Cholesten-7alpha-ol-3-one, NADPH, and H+ react to form 5beta-cholestan-7alpha-ol-3-one and NADP+. This reaction is catalyzed by AKR1D1 (3-oxo-5-beta-steroid 4-dehydrogenase). AKR1D1 is localized to the cytosol, and in the course of the reaction its steroid substrate moves from the endoplasmic reticulum membrane to the cytosol. It is unclear whether this translocation results simply from its increased hydrophilicity or is mediated by the enzyme or another transport protein (Russell 2003).
Reaction: NADPH [cytosol] + 4CHOL7aOLONE [endoplasmic reticulum membrane] + H+ [cytosol] -> 5beta-cholestan-7alpha-ol-3-one [cytosol] + NADP+ [cytosol]
Catalysed by: AKR1D1 [cytosol], alcohol dehydrogenase (NADP+) activity (EC 1.1.1.2)
Where:
  5beta-cholestan-7alpha-ol-3-one = 7alpha-hydroxy-5beta-cholestan-3-one
PMID: 12543708, 7508385
Followed by: step 23

(23) 5beta-cholestan-7alpha-ol-3-one is reduced to 5beta-cholestan-3alpha, 7alpha-diol
5Beta-cholesten-7alpha-ol-3-one and NADPH + H+ form 5beta-cholestan-3alpha,7alpha-diol and NAPDP+. The reaction is catalyzed by 3alpha-hydroxysteroid dehydrogenase (AKR1C4), a cytosolic enzyme belonging to the aldo-keto reductase family (Dufort et al. 2001). Biochemical studies with rat proteins raise the possibility that other related enzymes may also carry out this reaction in vivo (Russell 2003).
Reaction: 5beta-cholestan-7alpha-ol-3-one + NADPH + H+ -> 5beta-cholestan-3alpha,7alpha-diol + NADP+
Takes place in: cytosol
Catalysed by: Aldo-keto reductase family, alcohol dehydrogenase (NADP+) activity (EC 1.1.1.2)
Where:
  5beta-cholestan-3alpha,7alpha-diol = 5beta-cholestane-3alpha,7alpha-diol
PMID: 12543708, 11158055
Followed by: step 24

(24) 5beta-cholestan-3alpha, 7alpha-diol is translocated from the cytosol to the mitochondrial matrix
5beta-cholestan-3alpha, 7alpha-diol is transported from the cytosol to the mitochondrial matrix. The transporter that mediates its passage across the inner mitochondrial membrane is unknown: the StAR protein that performs this function for cholesterol at the start of steroid hormone biosynthesis is excluded as StAR is not expressed in liver. Other members of the START family of transporters are candidates, however (Russell 2003).
Reaction: 5beta-cholestan-3alpha,7alpha-diol [cytosol] -> 5beta-cholestan-3alpha, 7alpha-diol [mitochondrial matrix]
Catalysed by: unknown START protein [mitochondrial inner membrane], alcohol transmembrane transporter activity
Where:
  5beta-cholestan-3alpha, 7alpha-diol = 5beta-cholestane-3alpha,7alpha-diol
PMID: 12543708
Followed by: step 25

(25) 5beta-cholestan-3alpha, 7alpha-diol is hydroxylated to 5beta-cholestan-3alpha, 7alpha, 26-triol
5beta-cholestan-3alpha, 7alpha-diol, NADPH + H+, and O2 react to form 5beta-cholestan-3alpha, 7alpha, 26-triol + NADP+ + H2O. This reaction occurs in the mitochondrial matrix, catalyzed by CYP27A1.
Reaction: NADPH + O2 + 5beta-cholestan-3alpha, 7alpha-diol + H+ -> 5beta-cholestan-3alpha,7alpha,26-triol + H2O + NADP+
Takes place in: mitochondrial matrix
Catalysed by: CYP27A1, steroid hydroxylase activity
Where:
  5beta-cholestan-3alpha,7alpha,26-triol = 5beta-cholestane-3alpha,7alpha,26-triol
PMID: 1708392, 9660774, 2019602
Followed by: step 26

(26) 5beta-cholestan-3alpha, 7alpha, 26-triol is oxidized to 3alpha, 7alpha-dihydroxy-5beta-cholestan-26-al
5beta-cholestan-3alpha, 7alpha, 26-triol and NADP+ react to form 3alpha, 7alpha-dihydroxy-5beta-cholestan-26-al and NADPH + H+. This oxidation reaction occurs in the mitochondrial matrix, catalyzed by CYP27A1.
Reaction: 5beta-cholestan-3alpha,7alpha,26-triol + NADP+ -> NADPH + 3alpha,7alpha-dihydroxy-5beta-cholestan-26-al + H+
Takes place in: mitochondrial matrix
Catalysed by: CYP27A1, steroid hydroxylase activity
PMID: 1708392, 9660774
Follows, from another pathway: 5beta-cholestan-3alpha,7alpha,27-triol is translocated from the cytosol to the mitochondrial matrix
Followed by: step 27

(27) 3alpha, 7alpha-dihydroxy-5beta-cholestan-26-al is oxidized to 3alpha, 7alpha-dihydroxy-5beta-cholestanoate (DHCA)
3alpha, 7alpha-dihydroxy-5beta-cholestan-26-al, NADPH + H+, and O2 react to form 3alpha, 7alpha-dihydroxy-5beta-cholestanoate (DHCA), NADP+ and H2O. This oxidation reaction occurs in the mitochondrial matrix, catalyzed by CYP27A1.
Reaction: NADPH + 3alpha,7alpha-dihydroxy-5beta-cholestan-26-al + O2 + H+ -> DHCA + NADP+ + H2O
Takes place in: mitochondrial matrix
Catalysed by: CYP27A1, steroid hydroxylase activity
Where:
  DHCA = 3alpha,7alpha-dihydroxy-5beta-cholestan-26-oic acid
PMID: 1708392, 9660774
Followed by: step 28

(28) DHCA [mitochondrial matrix] => DHCA [cytosol]
DHCA (3alpha, 7alpha-dihydroxy-5beta-cholestanoate) is translocated from the mitochondrial matrix to the cytosol. The transporter that mediates its passage across the inner mitochondrial membrane has not been identified. In particular, despite the structural and functional similarities between DHCA and long chain fatty acids, searches for carnitine - DHCA have failed (Russell 2003). VLCS (SLC27A2), one of the enzymes that catalyzes CoA conjugation of DHCA, may also be present in peroxisomes, and Mihalik et al. (2002) have hypothesized that DHCA could be translocated unchanged from the mitochondrial matrix to the peroxisomal matrix and undergo conjugation there.
Reaction: DHCA [mitochondrial matrix] -> DHCA [cytosol]
PMID: 12543708, 11980911
Followed by: step 30, step 29

(29) DHCA is conjugated with Coenzyme A (SLC27A2 VLCS)
DHCA (25(R) 3alpha,7alpha-dihydroxy-5beta-cholestanoate), coenzyme A, and ATP react to form the CoA conjugate of 25(R) DHCA, AMP, and pyrophosphate. This cytosolic reaction is catalyzed by SLC27A2 (VLCS). SLC27A5 (BACS) also catalyzes this reaction; the relative contributions of the two enzymes to de novo bile acid synthesis in vivo are not certain (Mihalik et al. 2002).
Reaction: CoA-SH + ATP + DHCA -> 25(R) DHCA-CoA + AMP + PPi
Takes place in: cytosol
Catalysed by: SLC27A2 [endoplasmic reticulum membrane], long-chain fatty acid-CoA ligase activity (EC 6.2.1.3)
Where:
  25(R) DHCA-CoA = 3alpha,7alpha-dihydroxy-5beta-cholestan-26-oyl-CoA
PMID: 10749848, 10479480, 11980911
Followed by: step 31

(30) DHCA is conjugated with Coenzyme A (SLC27A5 BACS)
DHCA (25(R) 3alpha,7alpha-dihydroxy-5beta-cholestanoate) , coenzyme A, and ATP react to form the CoA conjugate of 25(R) DHCA, AMP, and pyrophosphate. This cytosolic reaction is catalyzed by SLC27A5 (BACS). SLC27A2 (VLCS) also catalyzes this reaction; the relative contributions of the two enzymes to de novo bile acid synthesis in vivo are not certain (Mihalik et al. 2002).
Reaction: CoA-SH + ATP + DHCA -> 25(R) DHCA-CoA + AMP + PPi
Takes place in: cytosol
Catalysed by: SLC27A5 [endoplasmic reticulum membrane], long-chain fatty acid-CoA ligase activity (EC 6.2.1.3)
PMID: 10749848, 10479480, 11980911
Followed by: step 31

(31) 25(R) DHCA-CoA [ cytosol] => 25(R) DHCA-CoA [peroxisome]
25(R) DHCA-CoA is transported from the cytosol into the peroxisome. Indirect evidence suggests that a member of the ABC class of transporters mediates this reaction.
Reaction: 25(R) DHCA-CoA [cytosol] -> 25(R) DHCA-CoA [peroxisomal matrix]
PMID: 12543708, 12966071
Followed by: step 32

(32) 25(R) DHCA-CoA => 25(S) DHCA-CoA
The isomerization of 25(R) DHCA-CoA to 25(S) DHCA-CoA, catalyzed by 2-methylacyl-CoA racemase, occurs in the peroxisomal matrix.
Reaction: 25(R) DHCA-CoA -> 25(S) DHCA-CoA
Takes place in: peroxisomal matrix
Catalysed by: AMACR, alpha-methylacyl-CoA racemase activity (EC 5.1.99.4)
Where:
  25(S) DHCA-CoA = 3alpha,7alpha-dihydroxy-5beta-cholestan-26-oyl-CoA
PMID: 11060344, 7649182, 10655068
Followed by: step 33

(33) 25(S) DHCA-CoA + O2 => 25(S) 3alpha,7alpha-dihydroxy-5beta-cholest-24-enoyl-CoA + H2O2
25(S) DHCA-CoA and O2 react to form 25(S) 3alpha,7alpha-dihydroxy-5beta-cholest-24-enoyl-CoA and H2O2. This dehydrogenation reaction occurs in the peroxisomal matrix. It is catalyzed by the FAD-containing peroxisomal enzyme branched chain acyl-CoA oxidase (ACOX2). The enzyme transfers electrons to molecular oxygen and hydrogen peroxide is produced as a byproduct.
Reaction: 25(S) DHCA-CoA + O2 -> 3alpha,7alpha-dihydroxy-5beta-cholest-24-enoyl-CoA + H2O2
Takes place in: peroxisomal matrix
Catalysed by: ACOX2:FAD, acyl-CoA oxidase activity (EC 1.3.3.6)
PMID: 8943006, 8387517
Followed by: step 34

(34) 25(S) 3alpha,7alpha-dihydroxy-5beta-cholest-24-enoyl-CoA + H2O => (24R, 25R) 3alpha,7alpha,24-trihydroxy-5beta-cholestanoyl-CoA
25(S) 3alpha,7alpha-dihydroxy-5beta-cholest-24-enoyl-CoA is hydrated to form (24R, 25R) 3alpha,7alpha,24-trihydroxy-5beta-cholestanoyl-CoA. This reaction, catalyzed by the peroxisomal D-bifunctional enzyme (Huyghe et al. 2006), occurs in the peroxisomal matrix.
Reaction: 3alpha,7alpha-dihydroxy-5beta-cholest-24-enoyl-CoA + H2O -> 3,7,24THCA-CoA
Takes place in: peroxisomal matrix
Catalysed by: HSD17B4 dimer, 3alpha,7alpha,12alpha-trihydroxy-5beta-cholest-24-enoyl-CoA hydratase activity (EC 4.2.1.107)
Where:
  3,7,24THCA-CoA = 3alpha,7alpha,24-trihydroxy-5beta-cholestan-26-oyl-CoA
PMID: 16766224, 8902629
Followed by: step 35

(35) (24R, 25R) 3alpha,7alpha,24-trihydroxy-5beta-cholestanoyl-CoA is oxidized to 3alpha,7alpha-dihydroxy-5beta-cholest-24-one-CoA
(24R, 25R) 3alpha,7alpha,24-trihydroxy-5beta-cholestanoyl-CoA and NAD+ react to form 3alpha,7alpha-dihydroxy-5beta-cholest-24-one-CoA, NADH, and H+. This oxidation reaction, catalyzed by the peroxisomal D-bifunctional enzyme (Huyghe et al. 2006), occurs in the peroxisomal matrix.
Reaction: 3,7,24THCA-CoA + NAD -> H+ + NADH + 3alpha,7alpha-dihydroxy-5beta-cholest-24-one-CoA
Takes place in: peroxisomal matrix
Catalysed by: HSD17B4 dimer, (3S)-3-hydroxyacyl-CoA dehydrogenase (NAD+) activity (EC 1.1.1.35)
Where:
  3alpha,7alpha-dihydroxy-5beta-cholest-24-one-CoA = 3alpha,7alpha-dihydroxy-24-oxo-5beta-cholestan-26-oyl-CoA
PMID: 16766224, 8902629
Follows, from another pathway: 3,7,24THCA-CoA => (24R, 25R) 3alpha,7alpha,24-trihydroxy-5beta-cholestanoyl-CoA
Followed by: step 36

(36) 3alpha,7alpha-dihydroxy-5beta-cholan-24-one-CoA + CoASH => chenodeoxycholoyl-CoA (3alpha,7alpha-dihydroxy-5beta-cholan-24-one-CoA) + propionyl CoA
3alpha,7alpha-dihydroxy-5beta-cholan-24-one-CoA and CoASH react to form chenodeoxycholoyl-CoA (3alpha,7alpha-dihydroxy-5beta-cholan-24-one-CoA) and propionyl CoA. This reaction, in the peroxisomal matrix, is catalyzed by peroxisomal thiolase 2 (sterol carrier protein 2).
Reaction: CoA-SH + 3alpha,7alpha-dihydroxy-5beta-cholest-24-one-CoA -> chenodeoxycholoyl-CoA + propionyl CoA
Takes place in: peroxisomal matrix
Catalysed by: SCP2-1, propionyl-CoA C2-trimethyltridecanoyltransferase activity (EC 2.3.1.176)
PMID: 12543708, 10706581, 1703300
Followed by: step 37

(37) Chenodeoxycholoyl CoA reacts with glycine or taurine to form glycochenodeoxycholate or taurochenodeoxycholate
Chenodeoxycholoyl CoA reacts with glycine or taurine to form glycochenodeoxycholate or taurochenodeoxycholate, releasing CoASH. This reaction, which completes the de novo synthesis of bile salts from cholesterol in vivo, is catalyzed by BAAT (Bile acid CoA:amino acid N-acyltransferase - Falany et al. 1994) and occurs in the peroxisomal matrix (Solaas et al. 2000; Mihalik et al. 2002). In vivo, the relative amounts of glycochenodeoxycholate and taurochenodeoxycholate synthesized appear to be determined solely by the intracellular abundances of glycine and taurine (Russell 2003).
Reaction: chenodeoxycholoyl-CoA + Gly, TAU -> CoA-SH + chenodeoxycholate bile salts
Takes place in: peroxisomal matrix
Catalysed by: BAAT, acyltransferase activity (EC 2.3)
Where:
  chenodeoxycholate bile salts = any of glycochenodeoxycholate, taurochenodeoxycholate
  taurochenodeoxycholate = taurochenodeoxycholic acid
PMID: 10884298, 12543708, 11980911, 8034703
Followed by: step 38

(38) bile salts (peroxisomal matrix) => bile salts (cytosol)
The bile salts glycocholate, glycochenodeoxycholate, taurocholate, and taurochenodeoxycholate are translocated from the peroxisomal matrix to the cytosol. The transporter that mediates this process is unknown (Russell 2003).
Reaction: bile salts [peroxisomal matrix] -> bile salts [cytosol]
Where:
  bile salts = any of glycocholate, glycochenodeoxycholate, taurocholate, taurochenodeoxycholate
PMID: 12543708
Followed by: step 39

(39) ABCB11 transports bile salts from cytosol to extracellular region
A molecule of glycocholate, glycochenodeoxycholate, taurocholate, or taurochenodeoxycholate is transported from the cytosol to the extracellular space, coupled to the hydrolysis of a molecule of cytosolic ATP to ADP and orthophosphate. This reaction is mediated by ABCB11 (bile salt export pump). In the body, this reaction mediates the release of bile salts from the liver cells into the bile (Kullak-Ublick et al. 2004); the role of ABCB11 in the reaction is confirmed by the observed failure of bile salt export in patients in whom the transporter is defective (Noe et al. 2005).
Reaction: H2O [cytosol] + bile salts [cytosol] + ATP [cytosol] -> ADP [cytosol] + Pi [cytosol] + bile salts [extracellular region]
Catalysed by: ABCB11 [plasma membrane], ABC-type bile acid transporter activity
PMID: 12404239, 16039748, 14699511, 12404240
Follows, from another pathway: SLCO1A2 transports; SLCO1B3 transports ALB:(GCCA, TCCA) from extracellular region to cytosol; Transport (influx) of glycocholate and taurocholate by OATP-C; NTCP takes up bile salts and Na+ into the liver; Cytosolic chenodeoxycholoyl-CoA or choloyl-CoA are conjugated with glycine or taurine

Participating genes (23): ABCB11, ACOT8, ACOX2, AKR1C1, AKR1C2, AKR1C3, AKR1C4, AKR1D1, AMACR, BAAT, CYP27A1, CYP7A1, CYP7B1, CYP8B1, HSD17B4, HSD3B7, NCOA1, NCOA2, NR1H4, RXRA, SCP2, SLC27A2, SLC27A5

These steps make up the pathway: Synthesis of bile acids and bile salts via 7alpha-hydroxycholesterol
Reactome R-HSA-193368; GO: bile acid biosynthetic process (GO:0006699)

Part of: Synthesis of bile acids and bile salts

In the liver, synthesis of bile acids and bile salts is initiated with the conversion of cholesterol to 7alpha-hydroxycholesterol and of 7alpha-hydroxycholesterol to 4-cholesten-7alpha-ol-3-one. The pathway then branches: hydroxylation of 4-cholesten-7alpha-ol-3-one to 4-cholesten-7alpha, 12alpha-diol-3-one leads ultimately to the formation of cholate, while its reduction to 5beta-cholestan-7alpha-ol-3-one leads to chenodeoxycholate formation. The amounts of substrate following each branch appear to be determined by abundance of the hydroxylase enzyme: in human liver, cholate synthesis predominates.
In both branches, reactions in the cytosol, the mitochondrial matrix, and the peroxisomal matrix result in modifications to the ring structure, shortening and oxidation of the side chain, conversion to a Coenzyme A derivative, and conjugation with the amino acids glycine or taurine. In the body, glycocholate, taurocholate, glycochenodeoxycholate, and taurochenodeoxycholate are released from hepatocytes into the bile and ultimately into the lumen of the small intestine, where they function as detergents to solubilize dietary fats. The liver synthetic pathway also yields small amounts of bile acids, cholate and deoxycholate, which may play a feedback role in regulating the bile acid synthetic pathway (Russell 2003). These reactions are outlined in the figure below.
PMID: 12543708